Gene set: BREAKFIELD_PREDICTED_ATH-MIR837-5P
Species: Arabidopsis thaliana
Database: PlantGSEA
Description: Predicted targets of ath-miR837-5p according to Breakfield et al., Genome Research 2011.
Collection: other

Genes (25):
AT1G01440, AT1G16800, AT1G52590, AT2G01800, AT2G32630, AT4G24610, AT4G33620, AT4G38545, AT5G18590, AT5G52730, AT5G60370, CBL7, CYCB2;1, CYP71A12, EMB2761, FRO3, GLR2.1, HSFB3, LINC1, LINC3, MIR837, MMH-1, NBR1, PUX5, SMC3
